EC 3.5.2.5: allantoinase (BRENDA) (part 1 of 2)
Reaction: (S)-allantoin + H2O = Allantoate
Class: Hydrolases > Acting on carbon-nitrogen bonds, other than peptide bonds > In cyclic amides
Synonyms: AaALN, allantoin amidohydrolase, allantoinase, ALLase, AllBali, ALN, Fe-allantoinase, IsoI, IsoII, metal-dependent allantoinase, metal-independent allantoinase, puuE, zinc-amended allantoinase
BRENDA pathways: allantoin degradation
KEGG pathways: Microbial metabolism in diverse environments; Purine metabolism
MetaCyc pathways: allantoin degradation to ureidoglycolate I (urea producing); allantoin degradation to ureidoglycolate II (ammonia producing)

Protein in Phaseolus vulgaris: cv. Great Northern, two isozymes IsoI and IsoII [Raso 2007]; studied in [Diaz-Leal 2012]
Natural substrates and products in Phaseolus vulgaris: allantoin + H2O -> allantoate (a key reaction step in the biosynthesis and degradation of ureides, overview) [Raso 2007]
Substrates and products in Phaseolus vulgaris: (S)-allantoin + H2O -> allantoate [Raso 2007]; allantoin + H2O -> allantoate [Raso 2007]; no activity with hydantoin and 5-bromouracil [Raso 2007]
Metals and ions in Phaseolus vulgaris: Mn2+ [Raso 2007]; metalloenzyme [Raso 2007]
Activators (+) in Phaseolus vulgaris: beta-mercaptoethanol (14% increase of activity at 0.1 mM for IsoI and 11% increase of activity at 1 mM for IsoII) [Raso 2007]; diethyl dicarbonate (63% increase of activity at 0.1 mM for IsoI and 38% increase of activity at 1 mM for IsoII) [Raso 2007]; dithiothreitol (20% increase of activity at 1 mM for IsoI and% increase of activity at 0.1 mM for IsoII) [Raso 2007]; phenyl phosphoramidate (4% increase of activity at 1 mM for IsoI and 10% increase of activity at 1 mM for IsoII) [Raso 2007]
Inhibitors (-) in Phaseolus vulgaris: 4-hydroxymercuribenzoate (inactivation, prevented by DTT) [Raso 2007]; Ca2+ (62% residual activity at 1 mM for IsoI and 34% residual activity at 1 mM for IsoII; inhibition of isozymes IsoI and IsoII) [Raso 2007]; Co2+ (40% residual activity at 1 mM for IsoI and 30% residual activity at 1 mM for IsoII; inhibition of isozymes IsoI and IsoII) [Raso 2007]; Cu2+ (14% residual activity at 1 mM for IsoI and 8% residual activity at 1 mM for IsoII; high inhibition of isozymes IsoI and IsoII) [Raso 2007]; diethyl dicarbonate (89% residual activity at 10 mM for IsoI and 90% residual activity at 10 mM for IsoII) [Raso 2007]; EDTA (49% residual activity at 1 mM for IsoI and 40% residual activity at 1 mM for IsoII; inhibition of isozymes IsoI and IsoII, Fe2+ and Mn2+ restore the enzyme activity partially, while Ca2+ restores it completely) [Raso 2007]; Fe2+ (75% residual activity at 1 mM for IsoI and 58% residual activity at 1 mM for IsoII; inhibition of isozymes IsoI and IsoII) [Raso 2007]; iodoacetic acid (16% residual activity at 5 mM for IsoI and 13% residual activity at 5 mM for IsoII) [Raso 2007]; Mg2+ (44% residual activity at 1 mM for IsoI and 49% residual activity at 1 mM for IsoII; inhibition of isozymes IsoI and IsoII) [Raso 2007]; Mn2+ (81% residual activity at 1 mM for IsoI and 51% residual activity at 1 mM for IsoII; inhibition of isozymes IsoI and IsoII) [Raso 2007]; the enzyme is inhibited by sulfhydryl-reactive agents [Raso 2007]; N-ethylmaleimide (54% residual activity at 5 mM for IsoI and 67% residual activity at 5 mM for IsoII) [Raso 2007]; Na+ (51% residual activity at 1 mM for IsoI and 43% residual activity at 1 mM for IsoII; inhibition of isozymes IsoI and IsoII) [Raso 2007]; p-hydroxymercuribenzoate (10% residual activity at 0.5 mM for IsoI and 15% residual activity at 0.5 mM for IsoII) [Raso 2007]; Zn2+ (29% residual activity at 1 mM for IsoI and 38% residual activity at 1 mM for IsoII; inhibition of isozymes IsoI and IsoII) [Raso 2007]
KM in Phaseolus vulgaris: Michaelis-Menten kinetics [Raso 2007]; 0.059 mM for allantoin (pH 7.8, 40°C, isozyme IsoI, different methods) [Raso 2007]; 0.066 mM for allantoin (pH 7.8, 40°C, isozyme IsoII, different methods) [Raso 2007]
kcat in Phaseolus vulgaris: 201.7 s-1 for allantoin (pH 7.8, 40°C, isozyme IsoII, different methods) [Raso 2007]; 420 s-1 for allantoin (pH 7.8, 40°C, isozyme IsoI, different methods) [Raso 2007]
Specific activity in Phaseolus vulgaris: activity of isozymes in different bean tissues and during development, overview [Raso 2007]; 2 µmol/min/mg (crude extract) [Raso 2007]; 295 µmol/min/mg (purified isozyme IsoII) [Raso 2007]; 400 µmol/min/mg (after 200fold purification) [Raso 2007]; 563 µmol/min/mg (purified isozyme IsoI) [Raso 2007]
Expression in Phaseolus vulgaris: up-regulated (at the onset of flowering, allantoinase gene expression and enzyme increase in shoots and leaves from plants using symbiotically fixed nitrogen as the sole nitrogen source activity) [Diaz-Leal 2012]
Source tissue in Phaseolus vulgaris: fruit (highest activity) [Raso 2007]; fruit (developing, high enzyme expression level) [Raso 2007]; leaf [Raso 2007]; leaf (IsoI is the predominant form in all the tissues analysed except leaves, where most of the allantoinase activity corresponds to IsoII enzyme) [Raso 2007]; tissue distribution, expression especially during fertilization, ubiquitous expression of isozymes in bean tissues, one isozyme is the main form in leaves and the other isozyme is the main form in roots, overview [Raso 2007]; root [Raso 2007]; root (the amount of IsoII is very low in roots) [Raso 2007]; seedling [Raso 2007]; shoot [Raso 2007]; leaf (in shoots and leaves from plants using symbiotically fixed nitrogen as the sole nitrogen source, ureide levels are roughly equivalent to those of nitrate-supported plants during the whole vegetative stage, but exhibit a sudden increase at the onset of flowering. This increase is accompanied by increases in allantoinase gene expression and enzyme activity) [Diaz-Leal 2012]; shoot (in shoots and leaves from plants using symbiotically fixed nitrogen as the sole nitrogen source, ureide levels are roughly equivalent to those of nitrate-supported plants during the whole vegetative stage, but exhibit a sudden increase at the onset of flowering. This increase is accompanied by increases in allantoinase gene expression and enzyme activity) [Diaz-Leal 2012]
Subunits in Phaseolus vulgaris: monomer [Raso 2007]; monomer (1 * 42000, isozyme IsoII, SDS-PAGE, 1 * 45000, isozyme IsoI, SDS-PAGE) [Raso 2007]
Molecular weight in Phaseolus vulgaris: 42000 Da (IsoII, native PAGE with acrylamide gradient) [Raso 2007]; 42000 Da (IsoII, SDS-PAGE, after purification two peaks of 45000 and 42000 Da length showing allantoinase activity are obtained) [Raso 2007]; 45000 Da (IsoI, SDS-PAGE, after purification two peaks of 45000 and 42000 Da length showing allantoinase activity are obtained) [Raso 2007]; 53000 Da (IsoI, native PAGE with acrylamide gradient) [Raso 2007]
pH optimum in Phaseolus vulgaris: 7.7 (different methods) [Raso 2007]; 7.8 (different methods) [Raso 2007]; 7.8 (IsoI) [Raso 2007]; 8.1 (IsoII) [Raso 2007]
pH range in Phaseolus vulgaris: 6-8 [Raso 2007]
Temperature optimum in Phaseolus vulgaris: 60 °C [Raso 2007]
Thermal stability in Phaseolus vulgaris: 60-70 °C (the activity of both protein variants IsoI and IsoII is very resistant to heat treatment because the enzyme is fully active after treatment for 30 min at 60°C and shows more than 50% activity after 30 min at 70°C) [Raso 2007]
Organic solvents in Phaseolus vulgaris: deoxycholate (20% increase of activity in the presence of 0.1% (w/v) deoxycholate) [Raso 2007]
Purification in Phaseolus vulgaris: DEAE-Sephacel column chromatography, MonoQ HR column chromatography, and Sephacryl S-300 gel filtration [Raso 2007]; native isozymes 1 and 2 from developing fruits 150fold and 286fold, respectively, to homogeneity involving heat treatment at 55°C for 20 min, anion exchange chromatography, gel filtration, and another step of anion exchange chromatography [Raso 2007]
Names used in Phaseolus vulgaris: allantoin amidohydrolase [Raso 2007]; IsoI (45000 Da enzyme) [Raso 2007]; IsoII (42000 Da enzyme) [Raso 2007]

Protein in Escherichia coli: studied in [Mulrooney 2003]; allB (P77671) [Kim 2009]; A0A140NCJ5 [Ho 2011]
Natural substrates and products in Escherichia coli: (S)-allantoin + H2O -> allantoate (final step of ureide pathway) [Kim 2009]
Substrates and products in Escherichia coli: (S)-allantoin + H2O -> allantoate (zinc enzyme uses only the S-isomer, cobalt-enzyme prefers S-isomer but also hydrolyses R-isomer) [Mulrooney 2003]; (S)-allantoin + H2O -> allantoate [Kim 2009, Ho 2011]; no substrate: hydantoin, dihydrouracil, phthalimide, dihydroorotate, and 3-imonoisoindolinone [Ho 2011]
Metals and ions in Escherichia coli: Zn2+ (required) [Kim 2009]
Activators (+) in Escherichia coli: inactive in absence of zinc [Kim 2009]
Inhibitors (-) in Escherichia coli: dithiothreitol (competitive) [Mulrooney 2003]
Ki in Escherichia coli: 0.237 mM for dithiothreitol (pH 7.4, 37°C, Co2+-amended culture) [Mulrooney 2003]; 0.795 mM for dithiothreitol (pH 7.4, 37°C, Zn2+-amended culture) [Mulrooney 2003]
KM in Escherichia coli: 17 mM for (S)-allantoin (pH 7.4, 37°C, Zn2+-amended culture) [Mulrooney 2003]; 19.5 mM for (S)-allantoin (pH 7.4, 37°C, Co2+-amended culture) [Mulrooney 2003]; 79.9 mM for (S)-allantoin (pH 7.4, 37°C, Ni2+-amended culture) [Mulrooney 2003]; 28.6 mM for (S)-allantoin (wild-type allantoinase, supplementation with zinc acetate) [Kim 2009]; 37.5 mM for (S)-allantoin (selenomethionine-substituted wild-type allantoinase, no supplementation with zinc acetate) [Kim 2009]; 53.8 mM for (S)-allantoin (mutant S288D, supplementation with zinc acetate) [Kim 2009]; 62.8 mM for (S)-allantoin (mutant R215K, supplementation with zinc acetate) [Kim 2009]; 91.3 mM for (S)-allantoin (mutant S288V, supplementation with zinc acetate) [Kim 2009]; 5.5 mM for (S)-allantoin (Co2+-activated enzyme, pH 8.0, 25°C) [Ho 2011]; 6.2 mM for (S)-allantoin (Mn2+-activated enzyme, pH 8.0, 25°C) [Ho 2011]; 7.3 mM for (S)-allantoin (Ni2+-activated enzyme, pH 8.0, 25°C) [Ho 2011]; 9.6 mM for (S)-allantoin (Zn2+-activated enzyme, pH 8.0, 25°C) [Ho 2011]
Specific activity in Escherichia coli: 76.1 µmol/min/mg (pH 7.4, 37°C, Zn2+-amended culture) [Mulrooney 2003]; 410 µmol/min/mg (pH 7.4, 37°C, Co2+-amended culture) [Mulrooney 2003]; 1.3 µmol/min/mg (Ni2+-activated enzyme, pH 8.0, 25°C) [Ho 2011]; 2.6 µmol/min/mg (Zn2+-activated enzyme, pH 8.0, 25°C) [Ho 2011]; 8 µmol/min/mg (Co2+-activated enzyme, pH 8.0, 25°C) [Ho 2011]; 88.2 µmol/min/mg (Mn2+-activated enzyme, pH 8.0, 25°C) [Ho 2011]
Variants in Escherichia coli: D315N (no activity) [Kim 2009]; N94D (no activity) [Kim 2009]; N94V (no activity) [Kim 2009]; R215K (no significant effect on enzyme activity) [Kim 2009]; S288D (no significant effect on enzyme activity) [Kim 2009]; S288V (no significant effect on enzyme activity) [Kim 2009]; S317D (no activity) [Kim 2009]; S317V (no activity) [Kim 2009]; D315A (complete loss of activity) [Ho 2011]; H186A (complete loss of activity) [Ho 2011]; H242A (complete loss of activity) [Ho 2011]; H59A (complete loss of activity) [Ho 2011]; H61A (complete loss of activity) [Ho 2011]; K146A (complete loss of activity) [Ho 2011]
Subunits in Escherichia coli: homotetramer [Kim 2009]; gel filtration chromatography reveals a mixture of monomers, dimers, and tetramers [Ho 2011]
Molecular weight in Escherichia coli: 57150 Da (gel filtration) [Ho 2011]; 93600 Da (gel filtration) [Ho 2011]; 189500 Da (gel filtration) [Ho 2011]
Temperature optimum in Escherichia coli: 55 °C (Mn2+-activited enzyme) [Ho 2011]
Thermal stability in Escherichia coli: 50 °C (30 min, comnplete loss of activity) [Ho 2011]
Cloning in Escherichia coli: overproduction of enzyme in Escherichia coli [Mulrooney 2003]
Purification in Escherichia coli: recombinant enzyme [Mulrooney 2003]
Renaturation in Escherichia coli: purified recombinant ALLase exhibits no activity but can be activated when preincubating with some metal ions before analyzing its activity. Renaturation follows in decreasing order Mn2+, Co2+, Zn2+, Ni2+, Cd2+, Mg2+ [Ho 2011]
Names used in Escherichia coli: allantoinase [Kim 2009]; Fe-allantoinase [Kim 2009]; metal-dependent allantoinase [Kim 2009]; zinc-amended allantoinase [Kim 2009]; ALLase [Ho 2011]

Protein in Bacillus licheniformis: allB (Q65LN0) [Conejero-Muriel 2014]; allB (L0CR34) (gene pucH) [Martinez-Gomez 2014]
Natural substrates and products in Bacillus licheniformis: (S)-allantoin + H2O <=> allantoate (allantoinase catalyzes the reversible hydrolysis of allantoin into allantoate by hydrolytic cleavage of the N1-C2 amide bond of the five-membered hydantoin ring. The enzyme shows an inverted enantioselectivity towards allantoin, R-enantioselective) [Conejero-Muriel 2014]; (S)-allantoin + H2O -> allantoate [Martinez-Gomez 2014]
Substrates and products in Bacillus licheniformis: (S)-allantoin + H2O -> allantoate (best substrate, enantioselectivity of Co2+-enzyme toward allantoin enantiomers) [Martinez-Gomez 2014]; 5-ethyl-hydantoin + H2O -> ? (low activity) [Martinez-Gomez 2014]; dihydrouracil + H2O -> ? (low activity) [Martinez-Gomez 2014]; hydantoin + H2O -> ? (low activity) [Martinez-Gomez 2014]
Metals and ions in Bacillus licheniformis: Co2+ (activates, most effective metal cofactor, inverting the enantioselectivity of AllBali) [Martinez-Gomez 2014]; Mn2+ (activates) [Martinez-Gomez 2014]; Zn2+ (activates slightly) [Martinez-Gomez 2014]
Inhibitors (-) in Bacillus licheniformis: 8-Hydroxyquinoline-5-sulfonic acid (complete inhibition) [Martinez-Gomez 2014]; Acetohydroxamic acid [Martinez-Gomez 2014]; DTT (complete inhibition) [Martinez-Gomez 2014]; H2O2 (allosteric effect of H2O2 toward allantoinase) [Martinez-Gomez 2014]; L-cysteine (complete inhibition) [Martinez-Gomez 2014]
KM in Bacillus licheniformis: 17.7 mM for (S)-allantoin (pH 7.5, 50°C, recombinant wild-type enzyme) [Martinez-Gomez 2014]; 20.3 mM for (S)-allantoin (pH 7.5, 50°C, recombinant mutant T155Y) [Martinez-Gomez 2014]; 20.9 mM for (S)-allantoin (pH 7.5, 50°C, recombinant mutant T155A) [Martinez-Gomez 2014]; 35.7 mM for (S)-allantoin (pH 7.5, 50°C, recombinant mutant S292A) [Martinez-Gomez 2014]
kcat in Bacillus licheniformis: 5.2 s-1 for (S)-allantoin (pH 7.5, 50°C, recombinant mutant T155Y) [Martinez-Gomez 2014]; 10.1 s-1 for (S)-allantoin (pH 7.5, 50°C, recombinant mutant T155A) [Martinez-Gomez 2014]; 24.4 s-1 for (S)-allantoin (pH 7.5, 50°C, recombinant wild-type enzyme and mutant S292A) [Martinez-Gomez 2014]
kcat/KM in Bacillus licheniformis: 0.3 mM-1 s-1 for (S)-allantoin (pH 7.5, 50°C, recombinant mutant T155Y) [Martinez-Gomez 2014]; 0.5 mM-1 s-1 for (S)-allantoin (pH 7.5, 50°C, recombinant mutant T155A) [Martinez-Gomez 2014]; 0.7 mM-1 s-1 for (S)-allantoin (pH 7.5, 50°C, recombinant mutant S292A) [Martinez-Gomez 2014]; 1.4 mM-1 s-1 for (S)-allantoin (pH 7.5, 50°C, recombinant wild-type enzyme) [Martinez-Gomez 2014]
Function in Bacillus licheniformis: residue Ser292 is likely implicated in the binding of the allantoin ring through the carbonyl group of the polypeptide main chain, which is the common mechanism observed in other members of the amidohydrolase family. Modeling and docking studies [Martinez-Gomez 2014]
Variants in Bacillus licheniformis: D319A (site-directed mutagenesis, inactive mutant, altered thermal denaturation compared to the wild-type enzyme) [Martinez-Gomez 2014]; D319N (site-directed mutagenesis, inactive mutant, altered thermal denaturation compared to the wild-type enzyme) [Martinez-Gomez 2014]; S292A (site-directed mutagenesis, the mutant shows reduced activity and altered thermal denaturation compared to the wild-type enzyme) [Martinez-Gomez 2014]; T155A (site-directed mutagenesis, the mutant shows reduced activity compared to the wild-type enzyme) [Martinez-Gomez 2014]; T155Y (site-directed mutagenesis, the mutant shows reduced activity and altered thermal denaturation compared to the wild-type enzyme) [Martinez-Gomez 2014]
Subunits in Bacillus licheniformis: x * 51163, sequence calculation [Conejero-Muriel 2014]; homotetramer [Martinez-Gomez 2014]
Molecular weight in Bacillus licheniformis: 51163 Da (x * 51163, sequence calculation) [Conejero-Muriel 2014]; 170000-215000 Da (gel filtration) [Martinez-Gomez 2014]
pH optimum in Bacillus licheniformis: 7.5 [Martinez-Gomez 2014]
Temperature optimum in Bacillus licheniformis: 50 °C [Martinez-Gomez 2014]
Thermal stability in Bacillus licheniformis: apparent Tm of 62°C [Martinez-Gomez 2014]
Crystal structure in Bacillus licheniformis: purified recombinant His6-tagged enzyme, hanging drop vapour diffusion method, mixing of 0.001 ml 14 mg/ml protein in 20 mM Tris-HCl, pH 8.0, with 0.001 ml of reservoir solution containing 20% w/v PEG 3350, and 0.1 M potassium thiocyanate, pH 6.5, equilibration against 0.5 ml reservoir solution, 20°C, X-ray diffraction structure determination and analysis at 3.5 A resolution [Conejero-Muriel 2014]
Cloning in Bacillus licheniformis: recombinant overexpression of His6-tagged enzyme in Escherichia coli strain BL21(DE3) [Conejero-Muriel 2014]; gene pucH, DNA and amino acid sequence determination and analysis, recombinant expression of wild-type and mutant His-tagged enzymes in Escherichia coli strain BL21(DE3) [Martinez-Gomez 2014]
Purification in Bacillus licheniformis: recombinant His6-tagged enzyme from Escherichia coli strain BL21(DE3) by nickel affinity chromatography, gel filtration, ultrafiltration, and dialysis [Conejero-Muriel 2014]; recombinant wild-type and mutant His-tagged enzymes from Escherichia coli strain BL21(DE3) by cobalt affinity chromatography, gel fltration, and ultrafiltration [Martinez-Gomez 2014]
Names used in Bacillus licheniformis: AllBali [Conejero-Muriel 2014, Martinez-Gomez 2014]; allantoin amidohydrolase [Martinez-Gomez 2014]

Protein in Arabidopsis thaliana: one copy gene AtALN [Yang 2004]; gene aln [Werner 2008]; ALN (Q94AP0) [Lescano 2016, Nourimand 2017, Nourimand 2019]
Natural substrates and products in Arabidopsis thaliana: allantoin + H2O => allantoate (key enzyme in the biogenesis and catabolism of ureide compounds in plants, pathway overview) [Yang 2004]; the enzyme might be regulated by exogenous nitrogen conditions [Yang 2004]; allantoin + H2O -> allantoate [Werner 2008]; (S)-allantoin + H2O -> allantoate [Lescano 2016]
Substrates and products in Arabidopsis thaliana: allantoin + H2O => allantoate [Yang 2004]; (S)-allantoin + H2O -> allantoate [Werner 2008]
Metals and ions in Arabidopsis thaliana: Zn2+ (required) [Lescano 2016]
Specific activity in Arabidopsis thaliana: 1 µmol/min/mg (wild-type seedlings grown on Murashige Skoog medium) [Yang 2004]; 10 µmol/min/mg (wild-type seedlings grown on ALN medium) [Yang 2004]
Function in Arabidopsis thaliana: malfunction (allantoin accumulation is mediated by allantoinase downregulation. Knockout, knockdown, and stress-inducible mutants of AtALN reveal that allantoin accumulation is essential for salt stress tolerance, phenotypes, overview) [Lescano 2016]; metabolism (expression of genes for allantoin synthesis and degradation are oppositely regulated during salt stress. The AtALN promoter activity is present in specific plant tissues during plant development and is strongly repressed by salt stress. Allantoin transport mediated by ureide permease 5 (AtUPS5) is an important event in salt stress alleviation) [Lescano 2016]; physiological function (allantoin accumulation is essential for salt stress tolerance. The regulation of the enzyme-encoding gene is mainly responsible for allantoin accumulation observed under salt stress. Possible roles of allantoin as a protectant compound in oxidative events or signaling, overview) [Lescano 2016]; malfunction (T-DNA insertions in allantoinase cause the constitutive accumulation of allantoin resulting in plant resistance to different abiotic stresses such as drought, salinity (NaCl), and heavy metal cadmium toxicity. High concentration of allantoin in allantoinase-negative mutant (aln-3) leaves alleviates cadmium toxicity via inducing antioxidant mechanisms in these plants. In contrast with wild-type leaves, high levels of Cd in Col-0 roots reduces transcript abundance of uricase, leading to a significant decline in allantoin level of treated roots at 1000 and 1500 mM CdCl2, molecular mechanism underlying allantoin content of root in response to Cd stress, overview. Root elongation is reduced in Cd-treated wild-type but not enzyme-deficient plants. Despite higher Cd content, aln-3 roots contain lower reactive oxygen species concentrations. Antioxidant enzymes are more active in aln-3 roots following Cd treatment) [Nourimand 2017]; metabolism (Cd tolerance and the role allantoin plays in plant abiotic stress response are linked) [Nourimand 2017]; malfunction (ALN-overexpressing (ALNox) lines. in ALNox lines the ALN gene expression increase leads to increased enzyme activity and suppressed allantoin accumulation. Therefore, ALNox Arabidopsis thaliana lines exhibit the opposite phenotype in comparison with aln-3 mutants, namely sensitivity sto abiotic stress. The aln-3 enzyme-deficient mutant lines exhibit increased Cd tolerance) [Nourimand 2019]; metabolism (allantoin treatment of wild-type Col-0 seeds increases superoxide dismutase activity causing an enhanced seed germination and seedling growth following Cd exposure. Allantoinase-overexpressing (ALNox) lines with lower levels of allantoin exhibit more susceptibility to Cd treatment than wild-type Arabidopsis thaliana, implying that there is a positive correlation between allantoin concentration and Cd resistance in plants. The potential regulatory function of allantoin does not require abscisic acid (ABA) at germination but may be ABA-dependent at later stages of seedling growth, suggesting a potential crosstalk between allantoin-mediated stress response and ABA signalling pathway in plants. Protective role for allantoin at early stages of seedling growth. Increased allantoin concentration (both in vivo and in vitro) causes Cd-tolerance in plants) [Nourimand 2019]
Expression in Arabidopsis thaliana: down-regulated (allantoin accumulation is mediated by allantoinase downregulation. The AtALN promoter activity is present in specific plant tissues during plant development and is strongly repressed by salt stress) [Lescano 2016]
Localisation in Arabidopsis thaliana: the enzyme has a predicted signal peptide for the secretory pathway [Yang 2004]; endoplasmic reticulum [Werner 2008]
Source tissue in Arabidopsis thaliana: leaf [Werner 2008]; the AtALN promoter activity is present in specific plant tissues during plant development and is strongly repressed by salt stress [Lescano 2016]; root [Lescano 2016, Nourimand 2017]; seedling [Lescano 2016]; seed [Nourimand 2019]
Post-translational modification in Arabidopsis thaliana: proteolytic modification (the enzyme has a predicted signal peptide for the secretory pathway) [Yang 2004]
Variants in Arabidopsis thaliana: construction of an ALN insertion mutant [Yang 2004]; a T-DNA insertion allantoinase mutant is unable to grow on 10 mM allantoin as the sole nitrogen source, although it still shows some root elongation with a few plants reaching the four-leaf stage, the mutant is rescued by a C-terminally tagged Arabidopsis thaliana AtAln variant, overview [Werner 2008]; generation of knockout by T-DNA insertion, knockdown, and stress-inducible mutants for AtALN revealing that allantoin accumulation is essential for salt stress tolerance, phenotypes, overview [Lescano 2016]; downregulation of ALN and UO (uricase) genes impairing allantoin accumulation in Cd-treated Col-0 roots. In enzyme-deficient aln-3 roots, allantoin content increases nearly 2fold at 1 mM CdCl2 but is similar to untreated roots at 1.5 mM CdCl2. T-DNA insertions in allantoinase cause the constitutive accumulation of allantoin resulting in plant resistance to different abiotic stresses such as drought, salinity (NaCl), and heavy metal cadmium toxicity [Nourimand 2017]; generation of ALN-overexpressing (ALNox) lines. in ALNox lines the ALN gene expression increase leads to increased enzyme activity and suppressed allantoin accumulation. Therefore, ALNox Arabidopsis thaliana lines exhibit the opposite phenotype in comparison with aln-3 mutants, namely sensitivity to abiotic stress. The aln-3 enzyme-deficient mutant lines exhibit increased Cd tolerance [Nourimand 2019]
Cloning in Arabidopsis thaliana: gene AtALN, located on chromosome 4, DNA and amino acid sequence determination and analysis, phylogenetic analysis, functional complementation of an enzyme-deficient yeast dal1 mutant [Yang 2004]; gene aln, transient expression in Nicotiana tabacum in the endoplasmic reticulum, occasionally also in the Golgi apparatus or the peroxisomes [Werner 2008]; gene ALN, semi-quantitative RT-PCR enzyme expression analysis [Lescano 2016]; gene ALN, quantitative RT-PCR enzyme expression analysis [Nourimand 2017, Nourimand 2019]
Names used in Arabidopsis thaliana: ALN [Yang 2004, Werner 2008, Lescano 2016, Nourimand 2017]; aln-1 [Lescano 2016]; aln-2 [Lescano 2016]; Salk_142607 [Lescano 2016]; Salk_146783 [Lescano 2016]

Protein in Glycine max: soybean [Costigan 1987, Thomas 1983, Lukaszewski 1992, Webb 1993, Romanov 1999]; studied in [Muratsubaki 2008, Werner 2008]; LOC100809727 (I1M259), LOC100795029 (I1MEH3) (LOC100809727 (I1M259): isoform ALN4; LOC100795029 (I1MEH3): isoform ALN1) [Duran 2012]
Natural substrates and products in Glycine max: allantoin + H2O -> allantoate [Costigan 1987, Thomas 1983, Lukaszewski 1992, Webb 1993, Romanov 1999, Muratsubaki 2008]
Substrates and products in Glycine max: (S)-allantoin + H2O -> allantoate [Muratsubaki 2008, Werner 2008]; allantoin + H2O -> allantoate (development of a enzyme cycling method for measuring allantoin concentrations in human serum involving allantoinase, glutamine synthetase II, EC 6.3.1.2, allantoate amidohydrolase, EC 3.5.3.9, and NAD synthetase, EC 6.3.1.5, followed by action of glucose dehydrogenase, EC 1.1.1.47, and diaphorase, EC 1.6.99.2, in the presence of glucose and 2-(4-iodophenyl)-3-(4-nitrophenyl)-5-(2,4-disulfophenyl)-2H-tetrazolium, overview, optimal reaction for allantoinase at 0.07 mM allantoin concentration) [Muratsubaki 2008]
Metals and ions in Glycine max: Mn2+ (at 0.5-0.8 mM MnSO4 the activity incrases by about 70%) [Costigan 1987]
Inhibitors (-) in Glycine max: dithiothreitol [Thomas 1983]; p-chloromercuribenzene sulfonic acid [Thomas 1983]
KM in Glycine max: 10 mM for allantoin [Thomas 1983]
Specific activity in Glycine max: 0.037 µmol/min/mg [Webb 1993]
Localisation in Glycine max: microsome [Thomas 1983]; endoplasmic reticulum [Werner 2008]
Source tissue in Glycine max: leaf [Costigan 1987, Thomas 1983, Lukaszewski 1992, Werner 2008]; mesophyll [Costigan 1987]; paraveinal mesophyll [Costigan 1987]; fruit [Thomas 1983]; seed [Muratsubaki 2008]; present in all tissues of germinating seedling and in vegetative tissues from 45 day old plants. Isoforms ALN1 and ALN2 are consistently expressed at higher levels than ALN3 and ALN4 in all samples [Duran 2012]; present in all tissues of germinating seedling and in vegetative tissues from 45 day old plants. Isoforms ALN1 and ALN2 are consistently expressed at higher levels than ALN3 and ALN4 in all samples. Similar levels of ALN4 are found only in nodules [Duran 2012]
Molecular weight in Glycine max: 50000 Da (gel filtration) [Thomas 1983]
pH optimum in Glycine max: 7.8-8 [Costigan 1987, Thomas 1983]
Thermal stability in Glycine max: 70 °C [Thomas 1983]; 68 °C (7 min, 78% in activity retained) [Webb 1993]
Storage in Glycine max: -20°C [Lukaszewski 1992]
Purification in Glycine max: native enzyme from seeds [Muratsubaki 2008]
Names used in Glycine max: ALN [Werner 2008, Duran 2012]

References:
[Costigan 1987] Costigan, S.A.; Franceschi, V.R.; Ku, M.S.B. Allantoinase activity and ureide content of mesophyll and paraveinal mesophyll of soybean leaves (1987), Plant Sci., 50, 179-187.
[Thomas 1983] Thomas, R.J.; Meyers, S.P.; Schrader, L.E. Allantoinase from shoot tissues of soybean (1983), Phytochemistry, 22, 1117-1120.
[Lukaszewski 1992] Lukaszewski, K.M.; Blevins, D.G.; Randall, D.D. Asparagine and boric acid cause allantoate accumulation in soybean leaves by inhibiting manganese-dependent allantoate amidohydrolase (1992), Plant Physiol., 99, 1670-1676.
[Webb 1993] Webb, M.A.; Lindell, J.S. Purification of allantoinase from soybean seeds and production and characterization of anti-allantoinase antibodies (1993), Plant Physiol., 103, 1235-1241.
[Romanov 1999] Romanov, V.; Merski, M.T.; Hausinger, R.P. Assays for allantoinase (1999), Anal. Biochem., 268, 49-53.
[Mulrooney 2003] Mulrooney, S.B.; Hausinger, R.P. Metal ion dependence of recombinant Escherichia coli allantoinase (2003), J. Bacteriol., 185, 126-134.
[Yang 2004] Yang, J.; Han, K.H. Functional characterization of allantoinase genes from Arabidopsis and a nonureide-type legume black locust (2004), Plant Physiol., 134, 1039-1049.
[Muratsubaki 2008] Muratsubaki, H.; Enomoto, K.; Soejima, A.; Satake, K. An enzyme cycling method for measurement of allantoin in human serum (2008), Anal. Biochem., 378, 65-70.
[Raso 2007] Raso, M.J.; Pineda, M.; Piedras, P. Tissue abundance and characterization of two purified proteins with allantoinase activity from French bean (Phaseolus vulgaris) (2007), Physiol. Plant., 131, 355-366.
[Werner 2008] Werner, A.K.; Sparkes, I.A.; Romeis, T.; Witte, C.P. Identification, biochemical characterization, and subcellular localization of allantoate amidohydrolases from Arabidopsis and soybean (2008), Plant Physiol., 146, 418-430.
[Kim 2009] Kim, K.; Kim, M.I.; Chung, J.; Ahn, J.H.; Rhee, S. Crystal structure of metal-dependent allantoinase from Escherichia coli (2009), J. Mol. Biol., 387, 1067-1074.
[Diaz-Leal 2012] Diaz-Leal, J.L.; Galvez-Valdivieso, G.; Fernandez, J.; Pineda, M.; Alamillo, J.M. Developmental effects on ureide levels are mediated by tissue-specific regulation of allantoinase in Phaseolus vulgaris L (2012), J. Exp. Bot., 63, 4095-4106.
[Duran 2012] Duran, V.A.; Todd, C.D. Four allantoinase genes are expressed in nitrogen-fixing soybean (2012), Plant Physiol. Biochem., 54, 149-155.
[Ho 2011] Ho, Y.Y.; Hsieh, H.C.; Huang, C.Y. Biochemical characterization of allantoinase from Escherichia coli BL21 (2011), Protein J., 30, 384-394.
[Conejero-Muriel 2014] Conejero-Muriel, M.; Martinez-Gomez, A.I.; Martinez-Rodriguez, S.; Gavira, J.A. Cloning, expression, purification, crystallization and preliminary X-ray characterization of allantoinase from Bacillus licheniformis ATCC 14580 (2014), Acta Crystallogr. Sect. F, 70, 1513-1516.
[Martinez-Gomez 2014] Martinez-Gomez, A.I.; Soriano-Maldonado, P.; Andujar-Sanchez, M.; Clemente-Jimenez, J.M.; Rodriguez-Vico, F.; Neira, J.L.; Las Heras-Vazquez, F.J.; Martinez-Rodriguez, S. Biochemical and mutational studies of allantoinase from Bacillus licheniformis CECT 20T (2014), Biochimie, 99, 178-188.
[Lescano 2016] Lescano, C.I.; Martini, C.; Gonzalez, C.A.; Desimone, M. Allantoin accumulation mediated by allantoinase downregulation and transport by ureide permease 5 confers salt stress tolerance to Arabidopsis plants (2016), Plant Mol. Biol., 91, 581-595 .
[Nourimand 2017] Nourimand, M.; Todd, C.D. Allantoin contributes to the stress response in cadmium-treated Arabidopsis roots (2017), Plant Physiol. Biochem., 119, 103-109 .
[Nourimand 2019] Nourimand, M.; Todd, C.D. There is a direct link between allantoin concentration and cadmium tolerance in Arabidopsis (2019), Plant Physiol. Biochem., 135, 441-449 .